Isopentenyl diphosphate biosynthesis via DXP pathway in Salmonella enteritidis PT4 (strain P125109)

Class: Isoprenoid biosynthesis

Sub-pathway: isopentenyl diphosphate from 1-deoxy-D-xylulose 5-phosphate
Step 2 of 6: 2-C-methyl-D-erythritol 4-phosphate cytidylyltransferase, gene ispD (SEN2769), UniProt B5QW18, EC 2.7.7.60
  2-C-methyl-D-erythritol 4-phosphate + CTP + H(+) = 4-CDP-2-C-methyl-D-erythritol + diphosphate [RHEA:13429]
  Evidence for the pathway: by sequence model
Step 3 of 6: 4-diphosphocytidyl-2-C-methyl-D-erythritol kinase, gene ispE (SEN1260), UniProt B5R3J6, EC 2.7.1.148
  4-CDP-2-C-methyl-D-erythritol + ATP = 4-CDP-2-C-methyl-D-erythritol 2-phosphate + ADP + H(+) [RHEA:18437]
  Evidence for the pathway: by sequence model
Step 4 of 6: 2-C-methyl-D-erythritol 2,4-cyclodiphosphate synthase, gene ispF (SEN2768), UniProt B5QW17, EC 4.6.1.12
  4-CDP-2-C-methyl-D-erythritol 2-phosphate = 2-C-methyl-D-erythritol 2,4-cyclic diphosphate + CMP [RHEA:23864]
  Cofactors: a divalent metal cation
  Evidence for the pathway: by sequence model
Step 5 of 6: 4-hydroxy-3-methylbut-2-en-1-yl diphosphate synthase (flavodoxin), gene ispG (SEN2503), UniProt B5R582, EC 1.17.7.3
  (2E)-4-hydroxy-3-methylbut-2-enyl diphosphate + oxidized [flavodoxin] + H2O + 2 H(+) = 2-C-methyl-D-erythritol 2,4-cyclic diphosphate + reduced [flavodoxin] [RHEA:43604]
  Cofactors: [4Fe-4S] cluster
  Evidence for the pathway: by sequence model
Step 6 of 6: 4-hydroxy-3-methylbut-2-enyl diphosphate reductase, gene ispH (SEN0049), UniProt B5R1N9, EC 1.17.7.4
  isopentenyl diphosphate + 2 oxidized [2Fe-2S]-[ferredoxin] + H2O = (2E)-4-hydroxy-3-methylbut-2-enyl diphosphate + 2 reduced [2Fe-2S]-[ferredoxin] + 2 H(+) [RHEA:24488]
  dimethylallyl diphosphate + 2 oxidized [2Fe-2S]-[ferredoxin] + H2O = (2E)-4-hydroxy-3-methylbut-2-enyl diphosphate + 2 reduced [2Fe-2S]-[ferredoxin] + 2 H(+) [RHEA:24825]
  Cofactors: [4Fe-4S] cluster
  Evidence for the pathway: by sequence model
